Organism: Mus musculus

Receptors in cell-cell communication lists:
- Efnb1 (Ephrin-B1): listed by Baccin 2020, ConnectomeDB2025, OmniPath ligrecextra; most lists have ligand and receptor the other way round; membrane ligand; curators' verdict: not expressed; PMID 22568954
- Efnb2 (Ephrin-B2): listed by Baccin 2020, ConnectomeDB2025, OmniPath ligrecextra; most lists have ligand and receptor the other way round; membrane ligand; curators' verdict: not expressed; PMID 22568954
- Efna5 (Ephrin-A5): listed by Baccin 2020, OmniPath ligrecextra; most lists have ligand and receptor the other way round; membrane ligand; curators' verdict: not expressed
- Efna4 (Ephrin-A4): listed by ConnectomeDB2025; PMID 22568954
- Efnb3 (Ephrin-B3): listed by ConnectomeDB2025; most lists have ligand and receptor the other way round; inferred from the human pair; PMID 22568954
- Epha2 (Ephrin type-A receptor 2): listed by ConnectomeDB2025; inferred from the human pair; PMID 21737611
- Ephb2 (Ephrin type-B receptor 2): listed by ConnectomeDB2025; inferred from the human pair; PMID 21737611

Ligand: Ephb6
Protein name: Ephrin type-B receptor 6